Caption: Proposed trichothecene biosynthetic pathway in Fusarium. Genes encoding an enzymatic step are identified near the arrow indicating the step. Dashed arrows indicate steps for which a gene has not been assigned. Green box indentifies Type B trichothecenes.
Paper: Trichothecenes: From Simple to Complex Mycotoxins         . Susan P. McCormick, et al. Toxins (Basel). 2011 Jul;3(7):802-814. PMC3202860, Figure 2
Pathway figure: Proposed trichothecene biosynthetic pathway in Fusarium
